Relations of Homo sapiens CASTOR1 in Comparative Toxicogenomics Database, through Pathway Commons
This database curates links between chemicals and genes. Its gene-to-gene pairs are inferred by rule, often only because both genes are linked to the same chemical, so the cited papers may not show a direct effect.

CASTOR1 has its expression controlled by EGF [PMID 24758408]; PPARA [PMID 19710929]; TGFB1 [PMID 30165855].
CASTOR1 is affected by 17beta-estradiol [PMID 24758408, 30165855]; 5-aza-2'-deoxycytidine [PMID 23300844]; Arsenic [PMID 25304211, 32525701]; Lactic Acid [PMID 30851411]; calcitriol [PMID 21592394]; cisplatin [PMID 23300844, 27392435]; pirinixic acid [PMID 19710929]; sunitinib [PMID 31533062]; testosterone [PMID 21592394, 33359661]; trichostatin A [PMID 28542535]; valproic acid [PMID 25979313]; zoledronic acid [PMID 24714768].